Reaction: NADH + H+ + 3-Buten-2-one <-> Unknown + NAD+ (SABIO-RK)

Clostridium propionicum: acrylyl-CoA reductase (NADH) (EC 1.3.1.95).
  - H+ + 3-Buten-2-one + NADH => Unknown + NAD+; rate law Michaelis-Menten; pH 7, 25 °C; kcat/Km(3-Buten-2-one) 1.7e+04 M^-1 s^-1, concentration(NADH) 0.0003 M, kcat 29 s^-1, Vmax 0.0001933 ± 3.333e-06 katal g^-1, concentration(FAD) 1e-05 M, Km(3-Buten-2-one) 0.0018 ± 5e-05 M, concentration(3-Buten-2-one) 0 to 0.0004 M